Pathway figure: Immunoregulatory molecules are master regulators of inflammation during the immune response
Paper: Immunoregulatory molecules are master regulators of inflammation during the immune response. Hortensia de la Fuente, et al. FEBS Lett. ;586(18):2897-2905. PMC4152724, Fig. 1
Possible Homo sapiens genes, matched automatically to the figure's text: APC, IFNG, CD4, CD80, CD86, CD28

Caption: (A) B7 family members: CTLA-4, ICOS, ICOSL, PD-1, PD-L-1 and PD-L2. CTLA-4 competes with CD28 for binding to their counter-receptors CD80 and CD86 and attenuates TCR signalling induced during Ag recognition. In addition, the engagement of CTLA-4 induces IDO expression on APC, reinforcing its immunoregulatory effect. PD-1 signalling induced by its ligands (PD-L1 and PD-L2) expressed on APC also counteracts TCR activation, inhibiting early proximal signalling events. Also, PD-1 can interact with PD-L1 expressed in peripheral tissues contributing to peripheral tolerance. ICOS/ICOSL pathway regulates T-cell tolerance through the control of IL-10-producing Tregs. (B) Signalling pathways influenced by CD69 and Gal-1. CD69 is early induced following TCR activation. The engagement of CD69 by as yet an unknown ligand activates Jak3-STAT5 pathway promoting Treg differentiation and Th17 inhibition. Gal-1 can be found on the membrane surface linked to glycoreceptors inducing apoptosis of Th1 and Th17 cells and promoting IL-10 production. Both molecules facilitate Treg function. Green plus symbols indicate tolerogenic signals.
